MNXR205901: reaction in the MetaNetX namespace

Reaction: 1-Timnodnoyl-Cholesterol, Cholesterol-Ester (20:5, Delta 5,8,11,14,17) + lysophosphatidylcholine = Phosphatidylcholine + cholesterol
Not balanced or not checked.

The same reaction in each source database:
- VMH LCAT26e: cholesterol + Phosphatidylcholine => lysophosphatidylcholine + 1-Timnodnoyl-Cholesterol, Cholesterol-Ester (20:5, Delta 5,8,11,14,17)
